MNXR115557: channel-conductance-controlling ATPase

Reaction: H(+) (MNXM1) [side 1] + ADP (MNXM40333) [side 1] + chloride (MNXM735978) [side 2] + phosphate (MNXM9) [side 1] = ATP (MNXM3) [side 1] + chloride (MNXM735978) [side 1] + H2O (WATER) [side 1]
Mass and charge balanced. Transport between compartments.
Compounds:
- H(+) (MNXM1; mnx:PROTON), H, charge 1, SMILES [H+]
- ADP (MNXM40333; chebi:456216), C10H12N5O10P2, charge -3, SMILES NC1=NC=NC2=C1N=CN2[C@@H]1O[C@H](COP(=O)([O-])OP(=O)([O-])[O-])[C@@H](O)[C@H]1O
- chloride (MNXM735978; chebi:17996), Cl, charge -1, SMILES [Cl-]
- phosphate (MNXM9; chebi:43474), HO4P, charge -2, SMILES [H]OP(=O)([O-])[O-]
- ATP (MNXM3; chebi:30616), C10H12N5O13P3, charge -4, SMILES NC1=NC=NC2=C1N=CN2[C@@H]1O[C@H](COP(=O)([O-])OP(=O)([O-])OP(=O)([O-])[O-])[C@@H](O)[C@H]1O
- H2O (WATER; mnx:WATER), H2O, charge 0, SMILES [H]O[H]
EC numbers: 3.6.3.49 (Transferred entry: 5.6.1.6); 5.6.1.6 (channel-conductance-controlling ATPase)

The same reaction in each source database:
- MetaCyc 3.6.3.49-RXN: chloride [inside] + ATP [inside] + H2O [inside] => chloride [outside] + ADP [inside] + phosphate [inside] + H+ [inside]
- ModelSEED rxn18908 (channel-conductance-controlling ATPase; 3.6.3.49-RXN.ce; ATP phosphohydrolase (channel-conductance-controlling); Cystic-fibrosis membrane-conductance-regulating protein): H2O [inside] + ATP [inside] + Cl- [inside] = ADP [inside] + Phosphate [inside] + H+ [inside] + Cl- [outside]
